One subsystem of Haiman2020 - Pyruvate Kinase Regulatory Model of Erythrocyte Glycolysis (BioModels MODEL2012150002), a genome-scale metabolic model of an unnamed organism: 34 reactions.

reaction | equation | compartment | EC | gene rule | PMID
pyk_R0-pep binding | PYK (pyk_R0_c) + Phosphoenolpyruvate <-> PYK-pep complex | cytosol | - | - | -
pyk_R0_P-adp binding | ADP + PYK-pep complex <-> PYK-adp-pep complex | cytosol | - | - | -
pyk_R0_A-pep binding | Phosphoenolpyruvate + PYK-adp complex <-> PYK-adp-pep complex | cytosol | - | - | -
pyk_R0_AP catalyzation | H+ + PYK-adp-pep complex <-> ATP + PYK (pyk_R0_c) + Pyruvate | cytosol | - | - | -
pyk_R0-adp binding | ADP + PYK (pyk_R0_c) <-> PYK-adp complex | cytosol | - | - | -
pyk_R0-fdp binding | D-Fructose 1,6-bisphosphate + PYK (pyk_R0_c) <-> PYK-fdp complex (pyk_R1_c) | cytosol | - | - | -
pyk_R1-pep binding | Phosphoenolpyruvate + PYK-fdp complex (pyk_R1_c) <-> PYK-pep-fdp complex (pyk_R1_P_c) | cytosol | - | - | -
pyk_R1_P-adp binding | ADP + PYK-pep-fdp complex (pyk_R1_P_c) <-> PYK-adp-pep-fdp complex (pyk_R1_AP_c) | cytosol | - | - | -
pyk_R1_A-pep binding | Phosphoenolpyruvate + PYK-adp-fdp complex (pyk_R1_A_c) <-> PYK-adp-pep-fdp complex (pyk_R1_AP_c) | cytosol | - | - | -
pyk_R1_AP catalyzation | H+ + PYK-adp-pep-fdp complex (pyk_R1_AP_c) <-> ATP + PYK-fdp complex (pyk_R1_c) + Pyruvate | cytosol | - | - | -
pyk_R1-adp binding | ADP + PYK-fdp complex (pyk_R1_c) <-> PYK-adp-fdp complex (pyk_R1_A_c) | cytosol | - | - | -
pyk_R1-fdp binding | D-Fructose 1,6-bisphosphate + PYK-fdp complex (pyk_R1_c) <-> PYK-fdp complex (pyk_R2_c) | cytosol | - | - | -
pyk_R2-pep binding | Phosphoenolpyruvate + PYK-fdp complex (pyk_R2_c) <-> PYK-pep-fdp complex (pyk_R2_P_c) | cytosol | - | - | -
pyk_R2_P-adp binding | ADP + PYK-pep-fdp complex (pyk_R2_P_c) <-> PYK-adp-pep-fdp complex (pyk_R2_AP_c) | cytosol | - | - | -
pyk_R2_A-pep binding | Phosphoenolpyruvate + PYK-adp-fdp complex (pyk_R2_A_c) <-> PYK-adp-pep-fdp complex (pyk_R2_AP_c) | cytosol | - | - | -
pyk_R2_AP catalyzation | H+ + PYK-adp-pep-fdp complex (pyk_R2_AP_c) <-> ATP + PYK-fdp complex (pyk_R2_c) + Pyruvate | cytosol | - | - | -
pyk_R2-adp binding | ADP + PYK-fdp complex (pyk_R2_c) <-> PYK-adp-fdp complex (pyk_R2_A_c) | cytosol | - | - | -
pyk_R2-fdp binding | D-Fructose 1,6-bisphosphate + PYK-fdp complex (pyk_R2_c) <-> PYK-fdp complex (pyk_R3_c) | cytosol | - | - | -
pyk_R3-pep binding | Phosphoenolpyruvate + PYK-fdp complex (pyk_R3_c) <-> PYK-pep-fdp complex (pyk_R3_P_c) | cytosol | - | - | -
pyk_R3_P-adp binding | ADP + PYK-pep-fdp complex (pyk_R3_P_c) <-> PYK-adp-pep-fdp complex (pyk_R3_AP_c) | cytosol | - | - | -
pyk_R3_A-pep binding | Phosphoenolpyruvate + PYK-adp-fdp complex (pyk_R3_A_c) <-> PYK-adp-pep-fdp complex (pyk_R3_AP_c) | cytosol | - | - | -
pyk_R3_AP catalyzation | H+ + PYK-adp-pep-fdp complex (pyk_R3_AP_c) <-> ATP + PYK-fdp complex (pyk_R3_c) + Pyruvate | cytosol | - | - | -
pyk_R3-adp binding | ADP + PYK-fdp complex (pyk_R3_c) <-> PYK-adp-fdp complex (pyk_R3_A_c) | cytosol | - | - | -
pyk_R3-fdp binding | D-Fructose 1,6-bisphosphate + PYK-fdp complex (pyk_R3_c) <-> PYK-fdp complex (pyk_R4_c) | cytosol | - | - | -
pyk_R4-pep binding | Phosphoenolpyruvate + PYK-fdp complex (pyk_R4_c) <-> PYK-pep-fdp complex (pyk_R4_P_c) | cytosol | - | - | -
pyk_R4_P-adp binding | ADP + PYK-pep-fdp complex (pyk_R4_P_c) <-> PYK-adp-pep-fdp complex (pyk_R4_AP_c) | cytosol | - | - | -
pyk_R4_A-pep binding | Phosphoenolpyruvate + PYK-adp-fdp complex (pyk_R4_A_c) <-> PYK-adp-pep-fdp complex (pyk_R4_AP_c) | cytosol | - | - | -
pyk_R4_AP catalyzation | H+ + PYK-adp-pep-fdp complex (pyk_R4_AP_c) <-> ATP + PYK-fdp complex (pyk_R4_c) + Pyruvate | cytosol | - | - | -
pyk_R4-adp binding | ADP + PYK-fdp complex (pyk_R4_c) <-> PYK-adp-fdp complex (pyk_R4_A_c) | cytosol | - | - | -
pyk_R0-pyk_T0 transition | PYK (pyk_R0_c) <-> PYK (pyk_T0_c) | cytosol | - | - | -
pyk_T0-atp binding | ATP + PYK (pyk_T0_c) <-> PYK-atp complex (pyk_T1_c) | cytosol | - | - | -
pyk_T1-atp binding | ATP + PYK-atp complex (pyk_T1_c) <-> PYK-atp complex (pyk_T2_c) | cytosol | - | - | -
pyk_T2-atp binding | ATP + PYK-atp complex (pyk_T2_c) <-> PYK-atp complex (pyk_T3_c) | cytosol | - | - | -
pyk_T3-atp binding | ATP + PYK-atp complex (pyk_T3_c) <-> PYK-atp complex (pyk_T4_c) | cytosol | - | - | -

Subsystem: Glycolysis